atp6v0ca (ZFIN:ZDB-GENE-020419-23)
GO-CAM causal activity model. Organism: Danio rerio.

Annotated activities:
- atp6v0ca acts causally upstream of or within embryonic retina morphogenesis in camera-type eye [PMID 18356958]
- atp6v0ca acts causally upstream of or within notochord cell vacuolation [PMID 23460678]
- atp6v0ca acts causally upstream of or within retina development in camera-type eye [PMID 15716491]
- atp6v0ca acts causally upstream of or within response to yeast [PMID 23947337]